Reaction: L-arabinose (MNXM1369602) = H2O (WATER)
Not balanced or not checked.
Compounds:
- L-arabinose (MNXM1369602; chebi:17535), C5H10O5, charge 0, SMILES OC1OC[C@H](O)[C@H](O)[C@H]1O
- H2O (WATER; mnx:WATER), H2O, charge 0, SMILES [H]O[H]

The same reaction in each source database:
- ModelSEED: H2O = L-Arabinose

Names: alpha-L-arabinan arabinofuranohydrolase; R01762; alpha-L-Arabinan arabinofuranohydrolase; non-reducing end alpha-L-arabinofuranosidase
EC numbers: 3.2.1.55 (non-reducing end alpha-L-arabinofuranosidase)
Source identifiers: ModelSEED rxn06036
MetaNetX MNXR135117
